ERG9 (SGD:S000001233)
GO-CAM causal activity model. Organism: Saccharomyces cerevisiae S288C.

Annotated activities:
- ERG9 acts in ergosterol biosynthetic process [PMID 200835]
- ERG9 has squalene synthase [NAD(P)H] activity [PMID 8157649]
Other statements:
- ERG9 (located in endoplasmic reticulum) [PMID 14562095]
- ERG9 (located in membrane) [PMID 350878]
- ERG9 (located in mitochondrial outer membrane) [PMID 16407407]
- ERG9 (located in mitochondrion) [PMID 24769239]
- squalene synthase [NAD(P)H] activity